# CROT (Peroxisomal carnitine O-octanoyltransferase, Q9UKG9), Homo sapiens

Lipid metabolism enzyme curated in SwissLipids (SLP:000001055). Curated reactions: 2.

1. octanoyl-CoA + (R)-carnitine => CoA + (R)-octanoylcarnitine (RHEA:17178)
2. (R)-carnitine + 4,8-dimethylnonanoyl-CoA => O-4,8-dimethylnonanoyl-(R)-carnitine + CoA (RHEA:44861)